DTX4 (deltex E3 ubiquitin ligase 4)
Homo sapiens, UbiBrowser, known E3 ligase substrates

E3 family: RING

Substrates (1):
- TBK1 (TANK binding kinase 1): PMID 22388039
